Reaction: NADH + (S)-2-amino-6-oxohexanoate + H(+) + NH4(+) = L-lysine + NAD(+) + H2O
Mass and charge balanced.
Compounds:
- NADH (MNXM10; chebi:57945), C21H27N7O14P2, charge -2, SMILES NC(=O)C1=CN([C@@H]2O[C@H](COP(=O)([O-])OP(=O)([O-])OC[C@H]3O[C@@H](N4C=NC5=C4N=CN=C5N)[C@H](O)[C@@H]3O)[C@@H](O)[C@H]2O)C=CC1
- (S)-2-amino-6-oxohexanoate (MNXM1364547; chebi:58321), C6H11NO3, charge 0, SMILES [NH3+][C@@H](CCCC=O)C(=O)[O-]
- H(+) (MNXM1; mnx:PROTON), H, charge 1, SMILES [H+]
- NH4(+) (MNXM729302; chebi:28938), H4N, charge 1, SMILES [H][N+]([H])([H])[H]
- L-lysine (MNXM1364268; chebi:32551), C6H15N2O2, charge 1, SMILES [NH3+]CCCC[C@H]([NH3+])C(=O)[O-]
- NAD(+) (MNXM8; chebi:57540), C21H26N7O14P2, charge -1, SMILES NC(=O)C1=CC=C[N+]([C@@H]2O[C@H](COP(=O)([O-])OP(=O)([O-])OC[C@H]3O[C@@H](N4C=NC5=C4N=CN=C5N)[C@H](O)[C@@H]3O)[C@@H](O)[C@H]2O)=C1
- H2O (WATER; mnx:WATER), H2O, charge 0, SMILES [H]O[H]

The same reaction in each source database:
- KEGG: L-Lysine + NAD+ + H2O <=> L-2-Aminoadipate 6-semialdehyde + NADH + Ammonia + H+
- MetaCyc: L-lysine + NAD+ + H2O => H+ + (S)-2-amino-6-oxohexanoate + NADH + ammonium
- Rhea: L-lysine + NAD(+) + H2O = (S)-2-amino-6-oxohexanoate + NH4(+) + NADH + H(+)
- ModelSEED: H2O + NAD + L-Lysine = NADH + NH3 + H+ + Allysine
- ModelSEED: H2O + NAD + L-Lysine = NADH + NH3 + H+ + 2-Aminoadipate 6-semialdehyde
- ModelSEED: H2O + NAD + L-Lysine = NADH + H+ + Allysine + NH4+
- VMH: Water + Nicotinamide adenine dinucleotide + L-lysine => h + Nicotinamide adenine dinucleotide - reduced + Ammonium + L-allysine

Names: L-lysine:NAD+ 6-oxidoreductase (deaminating); L-Lysine:NAD+ 6-oxidoreductase (deaminating); R00446; lysine 6-dehydrogenase
EC numbers: 1.4.1.18 (lysine 6-dehydrogenase)
Source identifiers: KEGG R00446, MetaCyc RXN-8808, Rhea 25117, ModelSEED rxn00309, ModelSEED rxn14000, ModelSEED rxn46928, VMH LYS6OR
MetaNetX MNXR146932
